Relations of Homo sapiens CLEC2B in Comparative Toxicogenomics Database, through Pathway Commons
Gene-to-gene relations here were derived automatically, often by joining two papers through a shared chemical. They need not mean that one gene acts on the other.

CLEC2B has its state changed by AQP7 [PMID 11972053, 32406909]; AQP9 [PMID 11972053, 19341753, 32406909]; AS3MT [PMID 28537708, 32406909]; CTSL [PMID 23968587, 32406909]; GSTO1 [PMID 16930657, 32406909]; PNP [PMID 12928150, 19248796, 32406909]; SLCO1B1 [PMID 16479312, 32406909].
CLEC2B is affected by 17beta-estradiol [PMID 20660070]; 2-palmitoylglycerol [PMID 37199045]; 3,4-dichloroaniline [PMID 24172598]; 5-aza-2'-deoxycytidine [PMID 19194470]; BKM120 [PMID 36139627]; FREE Fe [PMID 20368581]; Iron [PMID 20368581]; Lactic Acid [PMID 30851411]; N(alpha)-methyl-L-tryptophan [PMID 31054353]; S-(1,2-dichlorovinyl)-L-cysteine [PMID 35811015]; all-trans-retinoic acid [PMID 33167477]; arsenite(3-) [PMID 32406909]; atenolol [PMID 19915711]; benzo[a]pyrene [PMID 27901495]; cobalt dichloride [PMID 19376846]; diuron [PMID 24172598, 35967413]; entinostat [PMID 27188386]; formaldehyde [PMID 27664576]; hydroquinone [PMID 31256213]; lipopolysaccharide [PMID 35811015]; methylisothiazolinone [PMID 31629900]; mifepristone [PMID 17584828]; ozone [PMID 35430440]; paracetamol [PMID 29067470]; perfluorononanoic acid [PMID 32588087].
CLEC2B is affected by perfluorooctane-1-sulfonic acid [PMID 27153767]; piroxicam [PMID 21858171]; polychlorobiphenyl [PMID 21334430]; progesterone [PMID 20660070]; sotorasib [PMID 36139627]; sulforaphane [PMID 31838189]; testosterone enanthate [PMID 17440010]; trametinib [PMID 36139627]; valproic acid [PMID 27188386].
CLEC2B is in a complex with G3BP1.